L-glutamate degradation via hydroxyglutarate pathway in Peptoniphilus asaccharolyticus (Peptostreptococcus asaccharolyticus)

Class: Amino-acid degradation

Sub-pathway: crotonoyl-CoA from L-glutamate
Step 1 of 5: NAD-specific glutamate dehydrogenase, UniProt P28997, EC 1.4.1.2
  L-glutamate + NAD(+) + H2O = 2-oxoglutarate + NH4(+) + NADH + H(+) [RHEA:15133] PMID:17850332
